Pathway figure: Signalling pathway for pseudohyphal growth
Paper: Signalling in the Yeasts: An Informational Cascade  with Links to the Filamentous Fungi. Flora Banuett. Microbiol Mol Biol Rev. 1998 Jun;62(2):249-274. PMC98914, FIG. 12
Automatic matches of the figure's words to Homo sapiens gene names (unchecked): YWHAQ, CDC42, STK24

Caption: Signalling pathway for pseudohyphal growth. Nitrogen starvation activates the pseudohyphal pathway in a/α diploid cells, although the mechanism of activation is not known (dashed arrow from signal to Ras2). An alternative pathway may also regulate pseudohyphal growth, indicated by the dashed arrows originating from other inputs. X, unidentified MAPK, which may be Kss1. See the text for details.
